Complex: Iqgap1-Actb-Vim complex
Species: Rattus norvegicus
Database: CORUM
Description: IQGAP1 was also shown to co-immunoprecipitate with actin and vimentin, an intermediate filament protein, suggesting it may also play a role in regulating the desmosome-like junctions in addition to the actin-based AJ.
Functions: desmosome assembly; adherens junction
Purification: coimmunoprecipitation
Reference: PMID 15389538

Subunits (3):
- Actb (actin, beta): Actin, cytoplasmic 1
- Iqgap1 (IQ motif containing GTPase activating protein 1): IQ motif containing GTPase activating protein 1 (Predicted), isoform CRA_b
- Vim (vimentin): Vimentin
